MNXR187240: reaction in the MetaNetX namespace

Reaction: (25S)-26-oxocholesterol (MNXM163948) + H(+) (MNXM1) + 2 Reduced-ferredoxins (MNXM681091) + O2 (MNXM735438) = 2 Oxidized-ferredoxins (MNXM588581) + (25S)-3beta-hydroxy-5-cholestenoate (MNXM725962) + H2O (WATER)
Mass and charge balanced.
Compounds:
- (25S)-26-oxocholesterol (MNXM163948; metacycM:CPD-19071), C27H44O2, charge 0, SMILES C[C@H](C=O)CCC[C@@H](C)[C@H]1CC[C@H]2[C@@H]3CC=C4C[C@@H](O)CC[C@]4(C)[C@H]3CC[C@]12C
- H(+) (MNXM1; mnx:PROTON), H, charge 1, SMILES [H+]
- Reduced-ferredoxins (MNXM681091; seedM:cpd28082), Fe2S2*8, charge 5, SMILES [*][*][Fe+2]1([*][*])S[Fe+3]([*][*])([*][*])S1
- O2 (MNXM735438; chebi:15379), O2, charge 0, SMILES O=O
- Oxidized-ferredoxins (MNXM588581; seedM:cpd27757), Fe2S2*8, charge 6, SMILES [*][*][Fe+3]1([*][*])S[Fe+3]([*][*])([*][*])S1
- (25S)-3beta-hydroxy-5-cholestenoate (MNXM725962; chebi:71567), C27H43O3, charge -1, SMILES C[C@H](CCC[C@H](C)C(=O)[O-])[C@H]1CC[C@H]2[C@@H]3CC=C4C[C@@H](O)CC[C@]4(C)[C@H]3CC[C@]12C
- H2O (WATER; mnx:WATER), H2O, charge 0, SMILES [H]O[H]

The same reaction in each source database:
- ModelSEED rxn47056: O2 + H+ + 2 Reduced-ferredoxins + (25S)-26-oxocholesterol = H2O + 2 Oxidized-ferredoxins + (25S)-26-carboxycholesterol
